Mbd3l1 (MGI:MGI:1920753)
GO-CAM causal activity model. Organism: Mus musculus.

Annotated activities:
- Mbd3l1 acts causally upstream of or within negative regulation of transcription by RNA polymerase II [sequence orthology: PMID 12504854]
- Mbd3l1 has not methyl-CpG binding [sequence orthology: PMID 12504854]
Other statements:
- Mbd3l1 (located in nucleus) [sequence orthology: PMID 12504854]